Caption: Proposed initial routes of topramezone metabolism in multiple herbicide-resistant waterhemp (SIR population) and tolerant maize. The benzoic acid metabolite of topramezone was only detected in maize, desmethyl-topramezone was a major metabolite formed in maize but minor in SIR, and both hydroxytopramezone metabolites were major metabolites detected in SIR but very low in maize. Dotted lines indicate two possible structures of the hydroxytopramezone-2 metabolite from Figure : the hemiaminal metabolite that likely forms transiently in maize (; ) but possibly accumulates in the SIR population, and a putative isoxazole ring hydroxylation metabolite (positional isomer) that has not been previously reported in plants or animals ().
Paper: Metabolic Pathway of Topramezone in Multiple-Resistant Waterhemp (Amaranthus tuberculatus) Differs From Naturally Tolerant Maize. Anatoli V. Lygin, et al. Front Plant Sci. 2018;9:1644. PMC6258821, FIGURE 8
Pathway figure: Proposed initial routes of topramezone metabolism in multiple herbicide-resistant waterhemp (SIR population) and tolerant maize
